A compound

[Properties]
  Formula: C10H9NO
  Exact mass: 159.0684
  Mol weight: 159.18

[Reactions]
  1-Nitrosonaphthalene <=> this compound (R07029)
  this compound <=> 1-Naphthylamine (R07030)

[Pathways]
  Metabolism of xenobiotics by cytochrome P450 (map00980)

The compound described above: N-Hydroxy-1-aminonaphthalene
KEGG compound C14789
Also called: 1-Naphthylhydroxylamine

[Cross-references]
  CAS: 607-30-7
  PubChem: 17395787
  NIKKAJI: J2.985H
